A compound

Properties
  Formula: C2H4O
  Exact mass: 44.0262
  Mol weight: 44.05

Reactions
  this compound + CoA + NAD+ <=> Acetyl-CoA + NADH + H+ (R05351, EC 1.1.1.-)
  Ethylene + Oxygen + NADH + H+ <=> this compound + NAD+ + H2O (R05444, EC 1.14.13.69)
  this compound + H2O <=> Ethylene glycol (R05842, EC 3.3.2.10)
  this compound + Coenzyme M <=> 2-Hydroxyethyl-CoM (R11897, EC 4.4.1.23)

Pathways
  Chloroalkane and chloroalkene degradation (map00625)
  Metabolic pathways (map01100)
  Microbial metabolism in diverse environments (map01120)
  Chemical carcinogenesis - DNA adducts (map05204)

Networks
  DNA adduct formation (cancer) (nt06250)

This compound is Ethylene oxide.
KEGG compound C06548

Comment
  Same as: D03474

Cross-references
  CAS: 75-21-8
  PubChem: 8778
  ChEBI: 27561
  NIKKAJI: J1.942I
